DBP1 (SGD:S000006040)
GO-CAM causal activity model. Organism: Saccharomyces cerevisiae S288C.

Annotated activities:
- DBP1 has ATP hydrolysis activity [direct assay: PMID 31299079]
- DBP1 has DNA/RNA helicase activity [direct assay: PMID 21884706]
- DBP1 has G-quadruplex DNA binding [direct assay: PMID 30855040]
- DBP1 has mRNA binding [high throughput direct assay: PMID 23222640]
- DBP1 acts in translational initiation [genetic interaction: PMID 31299079]
- DBP1 acts in positive regulation of formation of translation preinitiation complex [direct assay: PMID 31299079]
- DBP1 has single-stranded RNA binding [direct assay: PMID 31299079]
Other statements:
- DBP1 (located in cytoplasm) [high throughput direct assay: PMID 14562095]